Curated chemical-gene interactions, Comparative Toxicogenomics Database
Organism: Oryzias latipes

The compound results in increased expression of mRNA:
- 1-SF, OL-VIT1, VIT-6 (PMID 26863931)

Compound: dihydroequilin (MeSH C014482)
